# Acvr1b+Acvr2a
Organism: Mus musculus

Ligands in cell-cell communication lists:
- Gdf10 (Growth/differentiation factor 10): listed by CellChatDB v2, LIANA mouse consensus; GDF signalling; secreted signaling; KEGG: mmu04350
- Inhba+Inhbb: listed by CellChatDB v2, LIANA mouse consensus; ACTIVIN signalling; secreted signaling; PMID 2457849, 22991378
- Inhbc (Inhibin beta C chain): listed by CellChatDB v2, LIANA mouse consensus; ACTIVIN signalling; secreted signaling; KEGG: mmu04350
- Inhbe (Inhibin beta E chain): listed by CellChatDB v2, LIANA mouse consensus; ACTIVIN signalling; secreted signaling; KEGG: mmu04350
- Mstn (Growth/differentiation factor 8): listed by CellChatDB v2, LIANA mouse consensus; MSTN signalling; secreted signaling; KEGG: mmu04060
- Bmp3 (Bone morphogenetic protein 3): listed by LIANA mouse consensus
- Gdf1 (Embryonic growth/differentiation factor 1): listed by LIANA mouse consensus
- Gdf11 (Growth/differentiation factor 11): listed by LIANA mouse consensus
- Gdf3 (Growth/differentiation factor 3): listed by LIANA mouse consensus
- Inhba (Inhibin beta A chain): listed by CellChatDB v2; ACTIVIN signalling; secreted signaling; KEGG: mmu04350
- Inhbb (Inhibin beta B chain): listed by CellChatDB v2; ACTIVIN signalling; secreted signaling; KEGG: mmu04350
- Nodal (Nodal): listed by LIANA mouse consensus